Crygf (MGI:MGI:88526)
Organism: Mus musculus
Type: Gene Ontology causal activity model

Annotated activities:
- Crygf acts causally upstream of or within eye development [mutant phenotype: PMID 15037589]